TBCD-ARL2-tubulin(beta)-TBCE complex
Homo sapiens, CORUM

Since the authors did not specify tubulin-beta, we used Tubulin beta chain (P07437).

Functions: microtubule cytoskeleton organization
Cell line: HEK293T cells
Purification: coimmunoprecipitation
Reference: PMID 28126905

Subunits (4):
- TUBB (tubulin beta class I): Tubulin beta chain
- TBCD (tubulin folding cofactor D): Tubulin-specific chaperone D
- ARL2 (ARF like GTPase 2): ADP-ribosylation factor-like protein 2
- TBCE (tubulin folding cofactor E): Tubulin-specific chaperone E
